Enzyme: indolylacetyl-myo-inositol galactosyltransferase
EC 2.4.1.156
Class: Transferases > Glycosyltransferases > Hexosyltransferases
Systematic name: UDP-alpha-D-galactose:(indol-3-yl)acetyl-myo-inositol 5-O-D-galactosyltransferase
Also called: uridine diphosphogalactose-indolylacetylinositol galactosyltransferase; indol-3-ylacetyl-myo-inositol galactoside synthase; UDP-galactose:indol-3-ylacetyl-myo-inositol 5-O-D-galactosyltransferase; UDP-galactose:(indol-3-yl)acetyl-myo-inositol 5-O-D-galactosyltransferase

[Reaction]
  UDP-alpha-D-galactose + (indol-3-yl)acetyl-myo-inositol = UDP + 5-O-(indol-3-yl)acetyl-myo-inositol D-galactoside

[Reactions in KEGG]
  UDP-alpha-D-galactose + Indole-3-acetyl-myo-inositol <=> UDP + 5-O-(Indol-3-ylacetyl-myo-inositol) D-galactoside (R04334)

[Substrates]
  UDP-alpha-D-galactose; indol-3-ylacetyl-myo-inositol

[Products]
  UDP; 5-O-(indol-3-yl)acetyl-myo-inositol D-galactoside

[History]
  EC 2.4.1.156 created 1986

[References]
  Corcuera LJ et al. Enzymic synthesis of indol-3-ylacetyl-myo-inositol galactoside. Biochem J 207:283-90 (1982) PMID:7159382
